bradykinin, Lys-Leu(8)-desArg(9)-
Homo sapiens, Comparative Toxicogenomics Database, MeSH C082229

Interactions in context:
- bradykinin, Lys-Leu(8)-desArg(9)- inhibits the reaction [Enalaprilat results in increased activity of BDKRB1 protein] (PMID 11880373)
